Reaction: NADH (MNXM10) + H(+) (MNXM1) + O2 (MNXM735438) + 1,7-dimethylxanthine (MNXM758) = formaldehyde (MNXM1364673) + 7-methylxanthine (MNXM628) + NAD(+) (MNXM8) + H2O (WATER)
Mass and charge balanced.

The same reaction in each source database:
- KEGG: 1,7-Dimethylxanthine + NADH + H+ + Oxygen <=> 7-Methylxanthine + NAD+ + Formaldehyde + H2O
- Rhea: 1,7-dimethylxanthine + NADH + O2 + H(+) = 7-methylxanthine + formaldehyde + NAD(+) + H2O
- ModelSEED: NADH + O2 + H+ + Paraxanthine = H2O + NAD + Formaldehyde + 7-Methylxanthine
- VMH: O2 + h + Nicotinamide adenine dinucleotide - reduced + Paraxanthine => Water + Nicotinamide adenine dinucleotide + formaldehyde + 7-Methylxanthine

Names: paraxanthine:oxygen oxidoreductase (N1-demethylating); R07957; paraxanthine N1-demethylase (NADH); methylxanthine N(1)-demethylase
EC numbers: 1.13.12.-; 1.14.13.178 (methylxanthine N(1)-demethylase)
Source identifiers: KEGG R07957, Rhea 30315, ModelSEED rxn07747, VMH PXTHNOR
MetaNetX MNXR111540
